Mechanism diagram by which native or modified HpMSCs-Exo alleviate PD-related fibrosis progression
Peritoneal MSCs-derived exosomes suppress CCL24 synthesis through miR-320d delivery contributing to the improvement of peritoneal dialysis-associated fibrosis. Xinhui Zhao, et al. Sci Rep. 2026;16(NA). PMC13069033, F8

The mechanism diagram by which native or modified HpMSCs-Exo alleviate PD-related fibrosis progression. HpMSCs-Exo, especially modified HpMSCs-Exo loaded with miR-320d, can deliver miR-320d into macrophages, resulting in the upregulation of intracellular miR-320d levels. The enriched miR-320d subsequently binds to KLF7 mRNA and suppresses its protein expression, thereby inhibiting KLF7-dependent STAT3 activation and downstream CCL24 synthesis in macrophages. Reduced secretion of CCL24 attenuates the CCR3/p38 MAPK pathway activation and ameliorates MMT, ultimately alleviating PD-associated fibrosis

Text mining of the figure suggests these Homo sapiens genes: KLF7, STAT3, CCL24, CCR3
